Candidate Homo sapiens genes, from OCR of the figure and alias matching: BAX, FYN, SRC

Caption: Neuroprotective function of cellular prion protein. Laminin receptor precursor (LRP) and Stress-inducible protein 1 (STI1) are the important signals protecting neurons from apoptosis. STI1 protective signals were mediated by cAMP/PKA pathway or MAPK/ERK pathway. Oncogene products Src also mediates protective signals through PI3K.
Paper: Dual role of cellular prion protein in normal host and Alzheimer’s disease. Takashi ONODERA. Proc Jpn Acad Ser B Phys Biol Sci. 2017 Apr 11;93(4):155-173. PMC5489426, F2
Pathway figure: Dual role of cellular prion protein in normal host and Alzheimer’s disease
